Regulon: LiuR regulon
Species: Pseudomonas putida KT2440
Database: RegPrecise 3
Biological process: Branched-chain amino acid degradation
Regulator family: MerR
Regulator locus tag: PP3539
Regulog: LiuR - Pseudomonadaceae
Regulator type: Transcription factor
Regulation mode: repressor
Size: 7 genes in 3 operons
Method: comparative genomics reconstruction; positions are relative to the first gene's start codon

Regulated operons:
- liuA-liuB-liuC-liuD. Sites: ATTTACGTTTACGTAAAG at -148 (score 5.9); GTTTACGTTAACGTAAAG at -97 (score 6.5). Genes: liuA (PP4064): Isovaleryl-CoA dehydrogenase (EC 1.3.99.10); liuB (PP4065): Methylcrotonyl-CoA carboxylase carboxyl transferase subunit (EC 6.4.1.4); liuC (PP4066): Methylglutaconyl-CoA hydratase (EC 4.2.1.18); liuD (PP4067): Methylcrotonyl-CoA carboxylase biotin-containing subunit (EC 6.4.1.4).
- liuR-liuE. Site: CTTGACGTATACGTCAAC at -59 (score 5.5). Genes: liuR (PP3539): Predicted transcriptional regulator LiuR of leucine degradation pathway, MerR family; liuE (PP3540): Hydroxymethylglutaryl-CoA lyase (EC 4.1.3.4).
- aacS. Sites: CTTTACGTTAACGTAAAC at -131 (score 6.5); CTTTACGTAAACGTAAAT at -80 (score 5.9). Genes: aacS (PP4063): Acetoacetyl-CoA synthetase (EC 6.2.1.16).
